OptFlux repository model iBif452: 4-Amino-5-hydroxymethyl-2-methylpyrimidine/Exchange
Organism: an organism that the file does not name
1 reaction.

Boundary reactions, boundary, both ways: 4-Amino-5-hydroxymethyl-2-methylpyrimidine_C6H9N3O.